Triamcinolone
Mus musculus, Comparative Toxicogenomics Database, MeSH D014221

Effects on cell and tissue processes:
- Triamcinolone inhibits the reaction [[9-cis-retinal results in increased cellular response to high light intensity] which results in increased cell death], in Photoreceptor Cells, Cell Line (PMID 24519941)
